resolvin D1
organism not stated, Comparative Toxicogenomics Database, MeSH C518399

Interactions in context:
- resolvin D1 binds to and results in increased expression of FPR2 protein (PMID 21724996)
